Organism: Homo sapiens
Source: UniProt tissue, tissue

Members (3):
1. BAG1, CASS4, TDH

Category: Leukemia cell lines